EC 1.2.3.4: oxalate oxidase (BRENDA) (part 2 of 4)
Reaction: oxalate + O2 + 2 H+ = 2 CO2 + H2O2

Inhibitors (-):
- acetone precipitation has no influence on the activity of barley oxalate oxidase; Hordeum vulgare [Chipps 2005]
- for wild type oxalate oxidase, glycolate does not serve as a substrate and does not significantly inhibit turnover when included in the assay at equimolar (20mM) concentrations of oxalate; Hordeum vulgare [Opaleye 2006]
- no effect: metals ions and flavins; Amaranthus spinosus [Goyal 1999]
- not influenced by EDTA, NaCl, and MgSO4; Hordeum vulgare [Chauhan 2013]
- not influenced by FeSO4; Sorghum bicolor [Kumar 2011]
- not influenced by riboflavin and FMN; Oryza sativa [Li 2015]
- the enzyme does not show substrate inhibition up to a oxalate concentration of 50 mM; Brucella intermedia [Kumar 2016]
- the presence of either superoxide dismutase or manganese catalase in the assay mixture dramatically accelerates turnover inactivation and resultes in a vanishingly small Vs value in the steady state; Hordeum vulgare [Whittaker 2007]
- 2-mercaptoethanol; Zea mays [Vuletic 2000]
- 2-mercaptoethanol (0.5 mM concentration 40% inhibition); Sorghum sp. [Satyapal; Pundir 1993]
- 2-mercaptoethanol (100% inhibition at 0.01 mM concentration); Hordeum vulgare [Kotsira 1997]
- 8-hydroxyquinoline (0.1 mM concentration 41% inhibition); Pseudomonas sp. [Koyama 1988]
- 8-hydroxyquinoline (0.5 mM concentration 56% activity retained); Sorghum sp. [Satyapal 1993, Satyapal; Pundir 1993]
- acetate (competitive inhibition); Gelatoporia subvermispora [Moussatche 2011]
- alpha,alpha'-dipyridyl (0.1 mM concentration 31% inhibition); Pseudomonas sp. [Koyama 1988]
- alpha,alpha'-dipyridyl (0.5 mM concentration 26% inhibition); Sorghum sp. [Satyapal; Pundir 1993]
- arsenite (5 mM concentration 12% inhibition); Sorghum sp. [Pundir 1984]
- arsenite (concentration higher than 5 mM); Hordeum vulgare [Chiriboga 1966]
- ascorbate (ascorbate causes 80% inhibition in the activity of immobilized enzyme); Sorghum bicolor [Bhambi 2007]
- ascorbate (wild type and immobilized 88% and 81% inhibition respectively); Amaranthus spinosus [Pundir 1999]
- azide; Amaranthus spinosus [Goyal 1999]
- azide (0.1 mM concentration 10% inhibition); Pseudomonas sp. [Koyama 1988]
- azide (0.5 mM concentration 57% inhibition); Sorghum sp. [Satyapal; Pundir 1993]
- azide (5 mM concentration 80% inhibition); Sorghum sp. [Pundir 1984]
- azide (mM concentration); Beta vulgaris [Varalakshmi 1995]
- Ca2+ (34% decreased activity at 10 mM Ca2+); Sorghum bicolor [Pundir 2008]
- Ca2+ (92% residual activity at 1 mM); Hordeum vulgare [Chauhan 2013]
- Cl- (1 M concentration 75% inhibition); Musa acuminata [Pundir 1993]
- Cu2+ (Cu2+ + EDTA 0.5 mM concentration 90% activity retained); Helianthus annuus [Maksoud 1996]
- Cu2+ (mM concentration); Beta vulgaris [Varalakshmi 1995]
- CuSO4; Oryza sativa [Li 2015]
- CuSO4 (0.1 mM concentration 36% inhibition); Pseudomonas sp. [Koyama 1988]
- cyanide (50 mM concentration); Hordeum vulgare [Chiriboga 1966]
- cyanide (50% activity at 16 mM concentration); Tilletia controversa [Vaisey 1961]
- diethyldithiocarbamate; Amaranthus spinosus [Goyal 1999]
- diethyldithiocarbamate (0.5 mM concentration 60% activity retained); Helianthus annuus [Maksoud 1996]
- diethyldithiocarbamate (0.5 mM concentration 64% activity retained); Sorghum sp. [Satyapal 1993, Satyapal; Pundir 1993]
- diethyldithiocarbamate (strong inhibitor, 30.7% residual activity at 0.1 mM); Sorghum bicolor [Kumar 2011]
- Dithionite; Amaranthus spinosus [Pundir 1999]
- Dithionite (0.5 mM concentration 42% inhibition); Sorghum sp. [Satyapal; Pundir 1993]
- Dithionite (5 mM concentration 77% inhibition); Sorghum sp. [Pundir 1984]
- dithiothreitol; Zea mays [Vuletic 2000]
- EDTA (0.1 mM concentration 42% inhibition); Pseudomonas sp. [Koyama 1988]
- EDTA (0.5 mM concentration 64% activity retained); Sorghum sp. [Satyapal 1993, Satyapal; Pundir 1993]
- EDTA (0.5 mM concentration 65% activity retained); Helianthus annuus [Maksoud 1996]
- EDTA (strong inhibitor, 61.5% residual activity at 0.1 mM); Sorghum bicolor [Kumar 2011]
- Fe(NO3)2 (1 mM concentration 98% inhibition; Fe(NO3)2 + EDTA 1 mM concentration 96% inhibition); Hordeum vulgare [Kotsira 1997]
- Fe3+ (10 mM concentration 35% inhibition); Musa acuminata [Pundir 1993]
- ferrous acetate (94% inhibition at 0.01 mM concentration; ferrous acetate + EDTA 96% inhibition at 0.01 mM concentration); Hordeum vulgare [Kotsira 1997]
- FeSO4; Oryza sativa [Li 2015]
- fluoride (0.5 mM concentration); Hordeum vulgare [Chiriboga 1966]
- fluoride (50% activity at 0.24 mM concentration); Tilletia controversa [Vaisey 1961]
- fluoride (at 0.5 mM concentration 76% activity retained); Sorghum sp. [Satyapal 1993]
- fluoride (sub mM concentration); Hordeum vulgare [Whittaker 2002]
- glutathione; Zea mays [Vuletic 2000]
- glutathione (slight inhibition, wild type and immobilized); Amaranthus spinosus [Pundir 1999]
- glycolate (mM concentration); Beta vulgaris [Varalakshmi 1995]
- glycolate (the competitive inhibitor diminishes enzyme velocity at low concentrations of substrate but the velocity reaches uninhibited maximal levels at high concentrations of substrate); Gelatoporia subvermispora [Moussatche 2011]
- glyoxylate (the competitive inhibitor diminishes enzyme velocity at low concentrations of substrate but the velocity reaches uninhibited maximal levels at high concentrations of substrate); Gelatoporia subvermispora [Moussatche 2011]
- H2O2 (hydrogen peroxide is both a reversible noncompetitive inhibitor of the OxOx catalyzed oxidation of oxalate and an irreversible inactivator. The build-up of the turnover-generated hydrogen peroxide product leads to the inactivation of the enzyme. The introduction of catalase to reaction mixtures protects the enzyme from inactivation allowing reactions to proceed to completion. No changes in global protein structure take place in the presence of hydrogen peroxide); Gelatoporia subvermispora [Goodwin 2017]
- H3PO4 (76.9% residual activity at 0.1 mM); Sorghum bicolor [Kumar 2011]
- Hg2+ (mM concentration); Beta vulgaris [Varalakshmi 1995]
- HgCl2 (0.1 mM 36% inhibition); Pseudomonas sp. [Koyama 1988]
- hydroxylamine (0.1 mM concentration 100% inhibition); Pseudomonas sp. [Koyama 1988]
- iodacetamide (0.1 mM concentration 62% inhibition); Pseudomonas sp. [Koyama 1988]
- Iodide (0.5 mM concentration 14% inhibition); Sorghum sp. [Satyapal; Pundir 1993]
- Iodide (sub mM concentration); Hordeum vulgare [Whittaker 2002]
- iodoacetate (0.5 mM concentration); Hordeum vulgare [Chiriboga 1966]
- iodoacetate (5 mM concentration 47% inhibition); Sorghum sp. [Pundir 1984]
- K+ (94% residual activity at 1 mM); Hordeum vulgare [Chauhan 2013]
- KBr (1 mM concentration 58% inhibition); Pseudomonas sp. [Koyama 1988]
- KCl (14% inhibition at 1 mM concentration); Hordeum vulgare [Kotsira 1997]
- KCN (41% activity retained at 5 mM concentration); Zea mays [Vuletic 2000]
- KI (1 mM concentration 94% inhibition); Pseudomonas sp. [Koyama 1988]
- KNO3; Oryza sativa [Li 2015]
- L-cysteine; Zea mays [Vuletic 2000]
- L-cysteine (0.5 mM concentration 60% inhibition); Sorghum sp. [Satyapal; Pundir 1993]
- L-cysteine (slight inhibition); Amaranthus spinosus [Goyal 1999]
- L-cysteine (wild type and immobilized slight inhibition); Amaranthus spinosus [Pundir 1999]
- lignosulfonate (at a lignosulfonate concentration of 50 mg/ml and a pH of 3.8, 2-16% of the activity of oxalate oxidase remain); Hordeum vulgare [Winestrand 2011]
- malate (the competitive inhibitor diminishes enzyme velocity at low concentrations of substrate but the velocity reaches uninhibited maximal levels at high concentrations of substrate); Gelatoporia subvermispora [Moussatche 2011]
- malonate (the competitive inhibitor diminishes enzyme velocity at low concentrations of substrate but the velocity reaches uninhibited maximal levels at high concentrations of substrate); Gelatoporia subvermispora [Moussatche 2011]
- N-ethylmaleimide (25% activity retained at 0.2 mM concentration); Gelatoporia subvermispora [Aguilar 1999]
- N-ethylmaleimide (43% activity retained); Zea mays [Vuletic 2000]
- N-ethylmaleimide (5 mM concentration 89% inhibition); Sorghum sp. [Pundir 1984]
- Na2SO4 (48.4% residual activity at 0.1 mM); Sorghum bicolor [Kumar 2011]
- NaCl (10 mM concentration); Beta vulgaris [Varalakshmi 1995]
- NaCl (10% inhibition at 1 mM concentration); Amaranthus spinosus [Pundir 1999]
- NaCl (14% inhibition at mM concentration); Hordeum vulgare [Kotsira 1997]
- NaCl (at 1 mM concentration 43% activity retained by free protein, 85% activity retained by immobilized protein); Hordeum vulgare [Pundir 1993]
- NaCN; Sorghum bicolor [Kumar 2011]
- NaNO3; Oryza sativa [Li 2015]
- NEM (92% residual activity at 1 mM); Hordeum vulgare [Chauhan 2013]
- NH4NO3; Oryza sativa [Li 2015]
- nitrate (mM concentration); Amaranthus spinosus, Beta vulgaris [Pundir 1999, Varalakshmi 1995]
- nitric oxide; Gelatoporia subvermispora [Moomaw 2014]
- nitrite (1 mM concentration 10% inhibition); Amaranthus spinosus [Pundir 1999]
- nitrite (sub mM concentration); Hordeum vulgare [Whittaker 2002]
- o-phenanthroline (0.1 mM concentration 26% inhibition); Pseudomonas sp. [Koyama 1988]
- oxalate (substrate inhibition); Costus pictus [Sathishraj 2012]
- oxaloacetic acid; Oryza sativa [Li 2015]
- Pb2+ (2 mM concentration 57% inhibition, 20 mM concentration 89% inhibition); Musa acuminata [Pundir 1993]
- pyruvate; Oryza sativa [Li 2015]
- pyruvate (1 mM concentration 15% inhibition of the free enzyme, not of the immobilized enzyme); Amaranthus spinosus [Pundir 1999]
- pyruvate (the competitive inhibitor diminishes enzyme velocity at low concentrations of substrate but the velocity reaches uninhibited maximal levels at high concentrations of substrate); Gelatoporia subvermispora [Moussatche 2011]
- salicylate; Amaranthus spinosus [Pundir 1999]
- SDS (isoforms OxO1-4, are very sensitive to 0.1% SDS with a nearly total loss of their enzyme activities); Oryza sativa [Li 2015]
- Semicarbazide (0.1 mM concentration 57% inhibition); Pseudomonas sp. [Koyama 1988]
- Sodium azide (86% residual activity at 1 mM); Hordeum vulgare [Chauhan 2013]
- Sodium molybdate (71% residual activity at 1 mM); Hordeum vulgare [Chauhan 2013]
- Sodium nitrate (45% residual activity at 1 mM); Hordeum vulgare [Chauhan 2013]
- sodium thiocyanate (72% residual activity at 1 mM); Hordeum vulgare [Chauhan 2013]
- SrCl2 (slight inhibition at 0.5 mM concentration); Sorghum sp. [Satyapal; Pundir 1993]
- succinate (competitive inhibition); Gelatoporia subvermispora [Moussatche 2011]
- ZnSO4; Oryza sativa [Li 2015]
- ZnSO4 (0.1 mM concentration 12% inhibition); Pseudomonas sp. [Koyama 1988]
- ZnSO4 (1 mM concentration, 10% inhibition of the free enzyme, not of the immobilized enzyme); Amaranthus spinosus [Pundir 1999]
- ZnSO4 (61.3% residual activity at 0.1 mM); Sorghum bicolor [Kumar 2011]
- ZnSO4 (90% residual activity at 1 mM); Hordeum vulgare [Chauhan 2013]

Ki:
- 0.00058 mM for nitric oxide (at pH 4.0 and 25°C); Gelatoporia subvermispora [Moomaw 2014]
- 15 mM for glyoxylate (in citrate buffer, at pH 4.0 and 22°C); Gelatoporia subvermispora [Moussatche 2011]
- 17 mM for pyruvate (in citrate buffer, at pH 4.0 and 22°C); Gelatoporia subvermispora [Moussatche 2011]
- 28 mM for glycolate (in citrate buffer, at pH 4.0 and 22°C); Gelatoporia subvermispora [Moussatche 2011]
- 3 mM for malonate (in citrate buffer, at pH 4.0 and 22°C); Gelatoporia subvermispora [Moussatche 2011]
- 3.9 mM for acetate (in citrate buffer, at pH 4.0 and 22°C); Gelatoporia subvermispora [Moussatche 2011]
- 52 mM for malate (in citrate buffer, at pH 4.0 and 22°C); Gelatoporia subvermispora [Moussatche 2011]

IC50:
- 1023 mM for oxalate (isoform OXO1, at pH 4.0 and 25°C); Oryza sativa [Li 2015]
- 1504 mM for oxalate (isoform OXO4, at pH 4.0 and 25°C); Oryza sativa [Li 2015]
- 1892 mM for oxalate (isoform OXO3, at pH 3.0 and 25°C); Oryza sativa [Li 2015]
- 2446 mM for oxalate (isoform OXO2, at pH 3.5 and 25°C); Oryza sativa [Li 2015]

KM:
- 0.015 mM for oxalate (at pH 3.5 and 40°C); Abortiporus biennis [Graz 2016]
- 0.024 mM for oxalic acid; Sorghum sp. [Pundir 1984]
- 0.05 mM for oxalic acid; Beta vulgaris [Varalakshmi 1995]
- 0.06 mM for oxalic acid (immobilized on PEG1900); Beta vulgaris [Varalakshmi 1995]
- 0.065 mM for oxalate (in succinate buffer (50 mM, pH 5.0), 10 mM CuSO4, at 40°C); Costus pictus [Sathishraj 2012]
- 0.07 mM for oxalic acid (immobilized on PEG5000); Beta vulgaris [Varalakshmi 1995]
- 0.1 mM for oxalate; Gelatoporia subvermispora [Aguilar 1999]
- 0.1 mM for oxalate (citrate buffer, at pH 4.0 and 25°C); Gelatoporia subvermispora [Moomaw 2014]
- 0.1 mM for oxalate (in citrate buffer, at pH 4.0 and 22°C); Gelatoporia subvermispora [Moussatche 2011]
- 0.121 mM for oxalate (oxalate oxidase form NaCl stressed seedlings); Sorghum bicolor [Singh 2006]
- 0.16 mM for oxalate (isoform OXO1, at pH 4.0 and 25°C); Oryza sativa [Li 2015]
- 0.185 mM for oxalate (isoform OXO2, at pH 3.5 and 25°C); Oryza sativa [Li 2015]
- 0.21 mM for oxalate; Amaranthus spinosus, Triticum aestivum [Pundir 1999, Wan 2009]
- 0.22 mM for oxalate (at pH 4.5 and 37°C); Sorghum bicolor [Kumar 2011]
- 0.225 mM for oxalate (isoform OXO4, at pH 4.0 and 25°C); Oryza sativa [Li 2015]
- 0.27 mM for oxalic acid; Hordeum vulgare [Kotsira 1997]
- 0.27 mM for oxalic acid (PVC-immobilized enzyme); Sorghum bicolor [Pundir 2008]
- 0.303 mM for oxalate (isoform OXO3, at pH 3.0 and 25°C); Oryza sativa [Li 2015]
- 0.37 mM for oxalate (immobilized protein); Hordeum vulgare [Pundir 1993]
- 0.38 mM for oxalate (37°C, pH 5.0, free enzyme); Sorghum bicolor [Singh 2002]
- 0.39 mM for oxalate (immobilized protein); Amaranthus spinosus [Pundir 1999]
- 0.42 mM for oxalate; Hordeum vulgare [Pundir 1993]
- 0.42 mM for oxalic acid; Hordeum vulgare [Chiriboga 1966]
- 0.45 mM for oxalate (at pH 3.8 and 80°C); Brucella intermedia [Kumar 2016]
- 0.47 mM for oxalate (pH 4, 25°C); Gelatoporia subvermispora [Goodwin 2017]
- 0.47 mM for oxalate (presence of 2 mM H2O2, pH 4, 25°C); Gelatoporia subvermispora [Goodwin 2017]
- 0.53 mM for oxalic acid (free enzyme); Sorghum bicolor [Bhambi 2007]
- 0.55 mM for oxalic acid (in 50 mM succinic acid/NaOH, pH 4.0); Gelatoporia subvermispora [Burrell 2007]
- 0.56 mM for oxalate (presence of 4 mM H2O2, pH 4, 25°C); Gelatoporia subvermispora [Goodwin 2017]
- 0.7 mM for oxalic acid (immobilized enzyme); Sorghum bicolor [Bhambi 2007]
- 0.76 mM for oxalate (presence of 10 mM H2O2, pH 4, 25°C); Gelatoporia subvermispora [Goodwin 2017]
- 0.78 mM for oxalate (oxalate oxidase activity is measured by oxygen uptake assay with a Clark oxygen electrode in a thermostated cell (25°C). The Km evalutated from initial velocity data exhibits a strong pH dependence with limiting slopes (versus pH) of 0.9 (below pH 4) and 1.5 (above pH 4)); Hordeum vulgare [Whittaker 2007]
- 0.78 mM for oxalic acid (native enzyme); Sorghum bicolor [Pundir 2008]
- 1.1 mM for oxalic acid (in 50 mM succinic acid/NaOH, pH 4.0); Hordeum vulgare [Burrell 2007]
- 1.31 mM for oxalate (calorimetry); Zea mays [Vuletic 2000]
- 1.5 mM for oxalate (in succinate buffer, at pH 4.0 and 22°C); Gelatoporia subvermispora [Moussatche 2011]
- 1.5 mM for oxalate (succinate buffer, at pH 4.0 and 25°C); Gelatoporia subvermispora [Moomaw 2014]
- 1.88 mM for oxalate; Musa acuminata [Pundir 1993]
- 14.9 mM for oxalate (acetate buffer, at pH 4.0 and 25°C); Gelatoporia subvermispora [Moomaw 2014]
- 14.9 mM for oxalate (in acetate buffer, at pH 4.0 and 22°C); Gelatoporia subvermispora [Moussatche 2011]
- 2.16 mM for oxalate; Amaranthus spinosus [Goyal 1999]
- 2.54 mM for oxalate (O2 consumption); Zea mays [Vuletic 2000]
- 6.23 mM for oxalate (30°C, pH 6.5, polyvinyl alcohol membrane immobilized oxalate oxidase); Sorghum bicolor [Singh 2002]
- 9.5 mM for oxalic acid; Pseudomonas sp. [Koyama 1988]

kcat:
- 20 s-1 for oxalate (succinate buffer, at pH 4.0 and 25°C); Gelatoporia subvermispora [Moomaw 2014]
- 85 s-1 for oxalate (at pH 3.8 and 80°C); Brucella intermedia [Kumar 2016]
- 9.7 s-1 for oxalate (oxalate oxidase activity is measured by oxygen uptake assay with a Clark oxygen electrode in a thermostated cell (25°C)); Hordeum vulgare [Whittaker 2007]

kcat/KM:
- 13.3 mM-1 s-1 for oxalate (succinate buffer, at pH 4.0 and 25°C); Gelatoporia subvermispora [Moomaw 2014]

Specific activity:
- Vimax (initial maximum velocity) is nearly independent of pH over the range from pH 3 to 5; Hordeum vulgare [Whittaker 2007]
- Vmax 0,182 mmole/min; Sorghum bicolor [Singh 2006]
- no detectable activity of recombinant TaOxo2; Triticum aestivum [Cassland 2004]
- the effect of the isotopic composition of the solvent is investigated by assaying oxalate oxidase in buffer prepared form H2O/D20 mixtures.The limiting values of Vs (steady state rate) lead to an estimate of the overall solvent kinetic isotope effect kH2O/kD2O = 8.5 (k=burst rate constant); Hordeum vulgare [Whittaker 2007]
- 0.000002 µmol/min/mg (gl-OXO activity in homogenates of embryos 12 days after fertilisation); Triticum aestivum [Caliskan 2004]
- 0.055 µmol/min/mg (asparagine mutant (N85A), thermostated (25°C) Clark oxygen electrode calibrated with the protocatechuic acid/protocatechuate dioxygenase reaction, pH 4, specific activity is higher in the presence of 1 M NH4Cl or 1 M NaCl and slightly lower when 1 M formamide is added); Hordeum vulgare [Opaleye 2006]
- 0.24 µmol/min/mg (asparagine mutant (N75A),thermostated (25°C) Clark oxygen electrode calibrated with the protocatechuic acid/protocatechuate dioxygenase reaction, pH 4, specific activity is slightly higher in the presence of 1 M NH4Cl or 1 M NaCl and does not change when 1 M formamide is added); Hordeum vulgare [Opaleye 2006]
- 0.39 µmol/min/mg (H2O2 production); Sorghum sp. [Satyapal; Pundir 1993]
- 0.4 µmol/min/mg (crude extract, in citrate buffer, at pH 4.0 and 22°C); Gelatoporia subvermispora [Moussatche 2011]
- 0.454 µmol/min/mg (pH 3.8, 55°C, activity in fermentation broth); Brucella intermedia [Kumar 2018]
- 0.71 µmol/min/mg; Hordeum vulgare [Cassland 2010]
- 1.3 µmol/min/mg (oxalate oxidase activity after 14 days of cultivation on metal-amended plates, 10 mM Al2O3); Abortiporus biennis [Graz 2009]
- 1.6 µmol/min/mg (oxalate oxidase activity after 14 days of cultivation on metal-amended plates, 10 mM CuFe2O4Zn); Abortiporus biennis [Graz 2009]
- 1.6 µmol/min/mg (oxalate oxidase activity after 14 days of cultivation on metal-amended plates, 30 mM Al2O3); Abortiporus biennis [Graz 2009]
- 1.6 µmol/min/mg (oxalate oxidase activity after 14 days of cultivation, control, without metal oxide); Abortiporus biennis [Graz 2009]
- 1.8 µmol/min/mg (oxalate oxidase activity after 14 days of cultivation on metal-amended plates, 20 mM Al2O3); Abortiporus biennis [Graz 2009]
- 10.26 µmol/min/mg (wild type, thermostated (25°C) Clark oxygen electrode calibrated with the protocatechuic acid/protocatechuate dioxygenase reaction, pH 4); Hordeum vulgare [Opaleye 2006]
- 10.4 µmol/min/mg (H2O2 production); Gelatoporia subvermispora [Aguilar 1999]
- 12.7 µmol/min/mg (after 32fold purification, in citrate buffer, at pH 4.0 and 22°C); Gelatoporia subvermispora [Moussatche 2011]
- 139 µmol/min/mg (periodate-oxidized oxalate oxidase, Mn5+ content 100%); Hordeum vulgare [Whittaker 2007]
- 156 µmol/min/mg (ascorbate-reduced oxalate oxidase, Mn3+ content above 95%); Hordeum vulgare [Whittaker 2007]
- 2.3 µmol/min/mg (H2O2 production); Amaranthus spinosus [Goyal 1999]
- 2.3 µmol/min/mg (oxalate oxidase activity after 14 days of cultivation on metal-amended plates, 10 mM ZnO); Abortiporus biennis [Graz 2009]
- 2.4 µmol/min/mg (crude enzyme, at pH 3.5 and 40°C); Abortiporus biennis [Graz 2016]
- 2.8 µmol/min/mg (oxalate oxidase activity after 14 days of cultivation on metal-amended plates, 20 mM ZnO); Abortiporus biennis [Graz 2009]
- 2.9 µmol/min/mg (oxalate oxidase activity after 14 days of cultivation on metal-amended plates, 10 mM MnO2); Abortiporus biennis [Graz 2009]
- 2.98 µmol/min/mg (H2O2 production); Helianthus annuus [Maksoud 1996]
- 2.98 µmol/min/mg (oxalic acid consumption); Hordeum vulgare [Chiriboga 1966]
- 20 µmol/min/mg (G isoform); Gelatoporia subvermispora [Escutia 2005]
- 21.9 µmol/min/mg (native wild type oxalate oxidase); Hordeum vulgare [Whittaker 2007]
- 26.3 µmol/min/mg (after 11.1fold purification, at pH 3.5 and 40°C); Abortiporus biennis [Graz 2016]
- 3.4 µmol/min/mg (oxalate oxidase activity after 14 days of cultivation on metal-amended plates, 30 mM ZnO); Abortiporus biennis [Graz 2009]
- 34 µmol/min/mg (H2O2 production); Hordeum vulgare [Kotsira 1997]
- 4.2 µmol/min/mg (oxalate oxidase activity after 14 days of cultivation on metal-amended plates, 20 mM CuFe2O4Zn); Abortiporus biennis [Graz 2009]
- 4.5 µmol/min/mg (oxalate oxidase activity after 14 days of cultivation on metal-amended plates, 20 mM MnO2); Abortiporus biennis [Graz 2009]
- 5.2 µmol/min/mg (oxalate oxidase activity after 14 days of cultivation on metal-amended plates, 30 mM CuFe2O4Zn); Abortiporus biennis [Graz 2009]
- 5.75 µmol/min/mg (purified recombinant and wild type enzyme); Triticum aestivum [Pan 2007]
- 5.9 µmol/min/mg (oxalate oxidase activity after 14 days of cultivation on metal-amended plates, 10 mM Cu2O); Abortiporus biennis [Graz 2009]
- 5.9 µmol/min/mg (oxalate oxidase activity after 14 days of cultivation on metal-amended plates, 20 mM Cu2O); Abortiporus biennis [Graz 2009]
- 6 µmol/min/mg (H2O2 production); Hordeum vulgare [Requena 1998]
- 6 µmol/min/mg (oxalate oxidase activity after 14 days of cultivation on metal-amended plates, 30 mM Cu2O); Abortiporus biennis [Graz 2009]
- 6.4 µmol/min/mg (oxalate oxidase activity after 14 days of cultivation on metal-amended plates, 30 mM MnO2); Abortiporus biennis [Graz 2009]
- 630 µmol/min/mg (O2 consumption); Pseudomonas sp. [Koyama 1988]
- 9.2 µmol/min/mg (C isoform); Gelatoporia subvermispora [Escutia 2005]
- 94 µmol/min/mg (native S49A oxalate oxidase); Hordeum vulgare [Whittaker 2007]

Function:
- metabolism (the enzyme is capable of stimulating the ester-linked diferulic acid formation. The enzyme is capable of modifying the metabolism of ester-linked ferulates in cell walls of wheat shoots by promoting the peroxidase action via supply of hydrogen peroxide); Triticum aestivum [Wakabayashi 2011]
- physiological function (expression of barley oxalate oxidase gene confers stable resistance against stem rot in productive and highly susceptible Brassica juncea cv Varuna under field conditions. Stable, single-copy transgenic lines exhibit a significant reduction in the rate of lesion expansion reproducibly over the three-generation i.e. T2, T3, and T4 respectively. The enhanced resistance in the transgenic lines correlated with high oxalate oxidase activity, accumulation of higher levels of H2O2, and robust activation of defense responsive genes upon infection by Sclerotinia sclerotiorum); Hordeum vulgare [Verma 2021]
- physiological function (the enzyme is involved in the senescence of coleoptiles in rice by catalyzing the oxidation of oxalate); Oryza sativa [Zhang 2010]
- physiological function (the enzyme is not a disease resistance factor in rice. since transgenic rice plants with substantially higher enzyme activity are not more resistant to rice blast and bacterial blight than the wild type); Oryza sativa [Zhang 2013]
- physiological function (transgenic Arabidopsis lines that express the enzyme exhibit enhanced resistance to oxalate exposure and Sclerotinia sclerotiorum infection); Triticum aestivum [Wei 2015]
- physiological function (transgenic soybean plants overexpressing an oxalate oxidase gene from wheat show enhanced resistance to sclerotina stem rot. They display significantly reduced lesion sizes, i.e. by 58.71-82.73% reduction of lesion length in a detached stem assay (T3 and T4 generations) and 76.67-82.0% reduction of lesion area in a detached leaf assay (T4 generation). The transgenic plants also show increased tolerance to the externally applied oxalic acid (60 mM) relative to the controls. Decreased oxalic acid content and increased hydrogen peroxide (H2O2) levels are also observed in the transgenic leaves after Scerotina sclerotiorum inoculation); Triticum aestivum [Yang 2019]

References:
[Whittaker 2002] Whittaker, M.M.; Whittaker, J.W. Characterization of recombinant barley oxalate oxidase expressed by Pichia pastoris (2002), J. Biol. Inorg. Chem., 7, 136-145.
[Vuletic 2000] Vuletic, M.; Sukalovic, V.H. Characterization of cell wall oxalate oxidase from maize roots (2000), Plant Sci., 157, 257-263.
[Goyal 1999] Goyal, L.; Thakur, M.; Pundir, C.S. Purification and properties of a membrane bound oxalate oxidase from Amaranthus leaves (1999), Plant Sci., 142, 21-28.
[Pundir 1999] Pundir, C.S.; Goyal, L.; Thakur, M.; Bhargava, A.K. Immobilization of Amaranthus leaf oxalate oxidase on alkylamine glass (1999), Indian J. Biochem. Biophys., 36, 449-452.
[Aguilar 1999] Aguilar, C.; Urzua, U.; Koenig, C.; Vicuna, R. Oxalate oxidase from Ceriporiopsis subvermispora: Biochemical and cytochemical studies (1999), Arch. Biochem. Biophys., 366, 275-282.
[Requena 1998] Requena, L.; Bornemann, S. Structure and function studies of oxalate oxidase (1998), Biochem. Soc. Trans., 26, S273.
[Kotsira 1997] Kotsira, V.P.; Clonis, Y.D. Oxalate oxidase from barley roots: purification to homogeneity and study of some molecular, catalytic, and binding properties (1997), Arch. Biochem. Biophys., 340, 239-249.
[Maksoud 1996] Maksoud, S.A. Partial purification and properties of peroxisomal oxalate oxidase in Helianthus annuus L. callus cultures (1996), Acta Pharm. Turc., 38, 9-15.
[Varalakshmi 1995] Varalakshmi, P.; Lathika, K.M.; Raghavan, K.G.; Singh, B.B. Altered physicochemical characteristics of polyethylene glycol linked beet stem oxalate oxidase (1995), Biotechnol. Bioeng., 46, 254-257.
[Pundir 1993] Pundir, C.S.; Verma, U. Isolation, purification, immobilization of oxalate oxidase and its clinical applications (1993), Hindustan Antibiot. Bull., 35, 173-182.
[Satyapal 1993] Satyapal, S.K.S.; Pundir, C.S. An oxalate oxidase from grain sorghum leaf: use in determination of urinary oxalate (1993), Indian J. Clin. Biochem., 8, 63-67.
[Satyapal; Pundir 1993] Satyapal; Pundir, C.S. Purification and properties of an oxalate oxidase from leaves of grain sorghum hybrid CSH-5 (1993), Biochim. Biophys. Acta, 1161, 1-5.
[Koyama 1988] Koyama, H. Purification and characterization of oxalate oxidase from Pseudomonas sp. OX-53 (1988), Agric. Biol. Chem., 52, 743-748.
[Pundir 1984] Pundir, C.S.; Nath, R. Occurence of an oxalate oxidase in Sorghum leaves (1984), Phytochemistry, 9, 1871-1874.
[Chiriboga 1966] Chiriboga, J. Purification and properties of oxalic acid oxidase (1966), Arch. Biochem. Biophys., 116, 516-523.
[Vaisey 1961] Vaisey, E.B.; Cheldelin, V.H.; Newburgh, R.W. Oxalate oxidation by an obligately parasitic fungus Tilletia contraversa (1961), Arch. Biochem. Biophys., 95, 66-69.
[Singh 2002] Singh, G.; Suman; Tanwar, D.N.; Pundir, C.S. Entrapment of sorghum root oxalate oxidase into polyvinyl alcohol membrane (2002), Indian J. Biochem. Biophys., 39, 397-400.
[Cassland 2004] Cassland, P.; Larsson, S.; Nilvebrant, N.O.; Jonsson, L.J. Heterologous expression of barley and wheat oxalate oxidase in an E. coli trxB gor double mutant (2004), J. Biotechnol., 109, 53-62.
[Caliskan 2004] Caliskan, M.; Turet, M.; Cuming, A.C. Formation of wheat (Triticum aestivum L.) embryogenic callus involves peroxide-generating germin-like oxalate oxidase (2004), Planta, 219, 132-140.
[Escutia 2005] Escutia, M.R.; Bowater, L.; Edwards, A.; Bottrill, A.R.; Burrell, M.R.; Polanco, R.; Vicuna, R.; Bornemann, S. Cloning and sequencing of two Ceriporiopsis subvermispora bicupin oxalate oxidase allelic isoforms: implications for the reaction specificity of oxalate oxidases and decarboxylases (2005), Appl. Environ. Microbiol., 71, 3608-3616.
[Opaleye 2006] Opaleye, O.; Rose, R.S.; Whittaker, M.M.; Woo, E.J.; Whittaker, J.W.; Pickersgill, R.W. Structural and spectroscopic studies shed light on the mechanism of oxalate oxidase (2006), J. Biol. Chem., 281, 6428-6433.
[Whittaker 2007] Whittaker, M.M.; Pan, H.Y.; Yukl, E.T.; Whittaker, J.W. Burst kinetics and redox transformations of the active site manganese ion in oxalate oxidase: Implications for the catalytic mechanism (2007), J. Biol. Chem., 282, 7011-7023.
[Singh 2006] Singh, S.; Mishra, S.N.; Pundir, C.S. Purification and properties of oxalate oxidase from NaCl stressed grain sorghum seedlings (2006), J. Plant Biochem. Biotechnol., 15, 55-57.
[Chipps 2005] Chipps, T.J.; Gilmore, B.; Myers, J.R.; Stotz, H.U. Relationship between oxalate, oxalate oxidase activity, oxalate sensitivity, and white mold susceptibility in Phaseolus coccineus (2005), Phytopathology, 95, 292-299.
[Burrell 2007] Burrell, M.R.; Just, V.J.; Bowater, L.; Fairhurst, S.A.; Requena, L.; Lawson, D.M.; Bornemann, S. Oxalate decarboxylase and oxalate oxidase activities can be interchanged with a specificity switch of up to 282,000 by mutating an active site lid (2007), Biochemistry, 46, 12327-12336.
[Pundir 2008] Pundir, C.S.; Chauhan, N.S.; Bhambi, M. Activation of polyvinyl chloride sheet surface for covalent immobilization of oxalate oxidase and its evaluation as inert support in urinary oxalate determination (2008), Anal. Biochem., 374, 272-277.
[Pan 2007] Pan, H.Y.; Whittaker, M.M.; Bouveret, R.; Berna, A.; Bernier, F.; Whittaker, J.W. Characterization of wheat germin (oxalate oxidase) expressed by Pichia pastoris (2007), Biochem. Biophys. Res. Commun., 356, 925-929.
[Bhambi 2007] Bhambi, M.; Pundir, C.S. Immobilization of grain-sorghum (Sorghum bicolor, var. CSH-14) leaf oxalate oxidase on to a modified mica chip and its application in the determination of urinary oxalate (2007), Biotechnol. Appl. Biochem., 47, 125-129.
[Cassland 2010] Cassland, P.; Sjoede, A.; Winestrand, S.; Joensson, L.J.; Nilvebrant, N.O. Evaluation of oxalate decarboxylase and oxalate oxidase for industrial applications (2010), Appl. Biochem. Biotechnol., 161, 255-263.
[Graz 2009] Graz, M.; Jarosz-Wilkolazka, A.; Pawlikowska-Pawlega, B. Abortiporus biennis tolerance to insoluble metal oxides: oxalate secretion, oxalate oxidase activity, and mycelial morphology (2009), Biometals, 22, 401-410.
[Wan 2009] Wan, X.; Tan, J.; Lu, S.; Lin, C.; Hu, Y.; Guo, Z. Increased tolerance to oxidative stress in transgenic tobacco expressing a wheat oxalate oxidase gene via induction of antioxidant enzymes is mediated by H2O2 (2009), Physiol. Plant., 136, 30-44.
[Sathishraj 2012] Sathishraj, R.; Augustin, A. Oxalic acid and oxalate oxidase enzyme in Costus pictus D. Don (2012), Acta Physiol. Plant., 34, 657-667.
[Moussatche 2011] Moussatche, P.; Angerhofer, A.; Imaram, W.; Hoffer, E.; Uberto, K.; Brooks, C.; Bruce, C.; Sledge, D.; Richards, N.G.; Moomaw, E.W. Characterization of Ceriporiopsis subvermispora bicupin oxalate oxidase expressed in Pichia pastoris (2011), Arch. Biochem. Biophys., 509, 100-107.
[Winestrand 2011] Winestrand, S.; Larsson, S.; Cassland, P.; Nilvebrant, N.; J๖nsson, L. Effects of ionic substances in bleaching filtrates and of lignosulfonates on the activity of oxalate oxidase from barley (2011), Eng. Life Sci., 11, 245-252.
[Kumar 2011] Kumar, R.; Hooda, V.; Pundir, C.S. Purification and partial characterization of oxalate oxidase from leaves of forage Sorghum (Sorghum vulgare var. KH-105) seedlings (2011), Indian J. Biochem. Biophys., 48, 42-46.
[Chauhan 2013] Chauhan, N.; Hooda, V.; Pundir, C. In vitro effects of metal oxide nanoparticles on barley oxalate oxidase (2013), J. Nanopart. Res., 15, 1493.
[Wakabayashi 2011] Wakabayashi, K.; Soga, K.; Hoson, T. Cell wall oxalate oxidase modifies the ferulate metabolism in cell walls of wheat shoots (2011), J. Plant Physiol., 168, 1997-2000.
[Zhang 2010] Zhang, J.; Lai, Y.; Liu, E.; Peng, X. Function of oxalate oxidase (OxO) during coleoptile senescence in rice (Oryza sativa L.) (2010), Plant Physiol. Commun., 46, 1040-1044.
[Graz 2016] Graz, M.; Rachwal, K.; Zan, R.; Jarosz-Wilkolazka, A. Oxalic acid degradation by a novel fungal oxalate oxidase from Abortiporus biennis (2016), Acta Biochim. Pol., 63, 595-600.
[Moomaw 2014] Moomaw, E.W.; Uberto, R.; Tu, C. Membrane inlet mass spectrometry reveals that Ceriporiopsis subvermispora bicupin oxalate oxidase is inhibited by nitric oxide (2014), Biochem. Biophys. Res. Commun., 450, 750-754.
[Wei 2015] Wei, F.; Hu, J.; Yang, Y.; Hao, Z.; Wu, R.; Tian, B.; Cao, G.; Zang, X. Transgenic Arabidopsis thaliana expressing a wheat oxalate oxidase exhibits hydrogen peroxide related defense response (2015), J. Integr. Agric., 14, 2565-2573.
[Li 2015] Li, X.C.; Liao, Y.Y.; Leung, D.W.; Wang, H.Y.; Chen, B.L.; Peng, X.X.; Liu, E.E. Divergent biochemical and enzymatic properties of oxalate oxidase isoforms encoded by four similar genes in rice (2015), Phytochemistry, 118, 216-223.
[Zhang 2013] Zhang, X.Y.; Nie, Z.H.; Wang, W.J.; Leung, D.W.; Xu, D.G.; Chen, B.L.; Chen, Z.; Zeng, L.X.; Liu, E.E. Relationship between disease resistance and rice oxalate oxidases in transgenic rice (2013), PLoS ONE, 8, e78348.
[Kumar 2016] Kumar, K.; Belur, P.D. New extracellular thermostable oxalate oxidase produced from endophytic Ochrobactrum intermedium CL6: Purification and biochemical characterization (2016), Prep. Biochem. Biotechnol., 46, 734-739.
[Kumar 2018] Kumar, K.; Belur, P. Production of oxalate oxidase from endophytic Ochrobactrum intermedium CL6 (2018), J. Pure Appl. Microbiol., 12, 2327-2336 .
[Goodwin 2017] Goodwin, J.; Rana, H.; Ndungu, J.; Chakrabarti, G.; Moomaw, E. Hydrogen peroxide inhibition of bicupin oxalate oxidase (2017), PLoS ONE, 12, e0177164 .
[Yang 2019] Yang, X.; Yang, J.; Wang, Y.; He, H.; Niu, L.; Guo, D.; Xing, G.; Zhao, Q.; Zhong, X.; Sui, L.; Li, Q.; Dong, Y. Enhanced resistance to sclerotinia stem rot in transgenic soybean that overexpresses a wheat oxalate oxidase (2019), Transgenic Res., 28, 103-114 .
[Verma 2021] Verma, R.; Kaur, J. Expression of barley oxalate oxidase confers resistance against Sclerotinia sclerotiorum in transgenic Brassica juncea cv Varuna (2021), Transgenic Res., 30, 143-154 .